MNXR143902: kaempferide 3-glucopyranosyl L-rhamnoside glucosyltransferase

Reaction: UDP + kaempferide 3-O-[beta-D-glucopyranosyl-(1->2)]-[alpha-L-rhamnopyranosyl-(1->6)]-beta-D-glucopyranoside + H(+) = kaempferide 3-O-[alpha-L-rhamnosyl-(1->6)]-beta-D-glucopyranoside + UDP-alpha-D-glucose
Mass and charge balanced.
Compounds:
- UDP (MNXM1102128; chebi:58223), C9H11N2O12P2, charge -3, SMILES O=C1C=CN([C@@H]2O[C@H](COP(=O)([O-])OP(=O)([O-])[O-])[C@@H](O)[C@H]2O)C(=O)N1
- kaempferide 3-O-[beta-D-glucopyranosyl-(1->2)]-[alpha-L-rhamnopyranosyl-(1->6)]-beta-D-glucopyranoside (MNXM114688; metacycM:CPD-14960), C34H41O20, charge -1, SMILES COC1=CC=C(C2=C(O[C@@H]3O[C@H](CO[C@@H]4O[C@@H](C)[C@H](O)[C@@H](O)[C@H]4O)[C@@H](O)[C@H](O)[C@H]3O[C@@H]3O[C@H](CO)[C@@H](O)[C@H](O)[C@H]3O)C(=O)C3=C(O)C=C([O-])C=C3O2)C=C1
- H(+) (MNXM1; mnx:PROTON), H, charge 1, SMILES [H+]
- kaempferide 3-O-[alpha-L-rhamnosyl-(1->6)]-beta-D-glucopyranoside (MNXM114522; metacycM:CPD-14962), C28H31O15, charge -1, SMILES COC1=CC=C(C2=C(O[C@@H]3O[C@H](CO[C@@H]4O[C@@H](C)[C@H](O)[C@@H](O)[C@H]4O)[C@@H](O)[C@H](O)[C@H]3O)C(=O)C3=C(O)C=C([O-])C=C3O2)C=C1
- UDP-alpha-D-glucose (MNXM1364019; chebi:58885), C15H22N2O17P2, charge -2, SMILES O=C1C=CN([C@@H]2O[C@H](COP(=O)([O-])OP(=O)([O-])O[C@H]3O[C@H](CO)[C@@H](O)[C@H](O)[C@H]3O)[C@@H](O)[C@H]2O)C(=O)N1
EC numbers: 2.4.1

The same reaction in each source database:
- MetaCyc RXN-13943 (kaempferide 3-glucopyranosyl L-rhamnoside glucosyltransferase): UDP-alpha-D-glucose + kaempferide 3-O-[alpha-L-rhamnosyl-(1->6)]-beta-D-glucopyranoside => kaempferide 3-O-[beta-D-glucopyranosyl-(1->2)]-[alpha-L-rhamnopyranosyl-(1->6)]-beta-D-glucopyranoside + UDP + H+
- ModelSEED rxn45380 (kaempferide 3-glucopyranosyl L-rhamnoside glucosyltransferase): UDP-glucose + kaempferide 3-O-beta-D-glucopyranosyl -(1->2)-O-alpha-L-rhamnoside = UDP + kaempferide 3-O-beta-D-glucopyranosyl-(1->2)-O-[alpha-L-rhamnopyranosyl-(1->6)]-beta-D-glucopyranoside
